Pathway: L-proline biosynthesis
Organism: Paraburkholderia phymatum (strain DSM 17167 / CIP 108236 / LMG 21445 / STM815) (Burkholderia phymatum)

Class: Amino-acid biosynthesis

Sub-pathway: L-glutamate 5-semialdehyde from L-glutamate
Step 1 of 2: Glutamate 5-kinase, gene proB (Bphy_2649), UniProt B2JHD6, EC 2.7.2.11
  L-glutamate + ATP = L-glutamyl 5-phosphate + ADP [RHEA:14877]
  Location: Cytoplasm
  Evidence for the pathway: by sequence model
Step 2 of 2: Gamma-glutamyl phosphate reductase, gene proA (Bphy_2585), UniProt B2JGX3, EC 1.2.1.41
  L-glutamate 5-semialdehyde + phosphate + NADP(+) = L-glutamyl 5-phosphate + NADPH + H(+) [RHEA:19541]
  Location: Cytoplasm
  Evidence for the pathway: by sequence model
